Creatinine
Oryctolagus cuniculus, Comparative Toxicogenomics Database, MeSH D003404

Effects on cell and tissue processes:
- [iopromide affects creatinine metabolic process] which results in increased abundance of Creatinine, in Serum (PMID 36565226)
- Lycopene inhibits the reaction [[iopromide affects creatinine metabolic process] which results in increased abundance of Creatinine], in Serum (PMID 36565226)
- Resveratrol inhibits the reaction [[iopromide affects creatinine metabolic process] which results in increased abundance of Creatinine], in Serum (PMID 36565226)
